MNXR137646: Dimethyl sulfoxide reductase (Menaquinol 7)

Reaction: menaquinone-7 (MNXM12236) [side 1] + dimethyl sulfide (MNXM444) [side 2] + H2O (WATER) [side 2] = dimethyl sulfoxide (MNXM745) [side 2] + menaquinol-7 [side 1]
Not balanced or not checked. Transport between compartments.
Compounds:
- menaquinone-7 (MNXM12236; chebi:44245), C46H64O2, charge 0, SMILES CC(C)=CCC/C(C)=C/CC/C(C)=C/CC/C(C)=C/CC/C(C)=C/CC/C(C)=C/CC/C(C)=C/CC1=C(C)C(=O)C2=CC=CC=C2C1=O
- dimethyl sulfide (MNXM444; chebi:17437), C2H6S, charge 0, SMILES CSC
- H2O (WATER; mnx:WATER), H2O, charge 0, SMILES [H]O[H]
- dimethyl sulfoxide (MNXM745; chebi:28262), C2H6OS, charge 0, SMILES CS(C)=O
- menaquinol-7 (named as in the source reaction)

The same reaction in each source database:
- ModelSEED rxn13692 (Dimethyl sulfoxide reductase (Menaquinol 7); DMS or 3e): DMSO [inside] + mql7 [outside] = H2O [inside] + Methyl sulfide [inside] + Menaquinone 7 [outside]
